Organism: Shewanella amazonensis (strain ATCC BAA-1098 / SB2B)

Member: D-alanine--D-alanine ligase, gene ddl (Sama_1903), UniProt A1S6V2, EC 6.3.2.4
  2 D-alanine + ATP = D-alanyl-D-alanine + ADP + phosphate + H(+) [RHEA:11224]
  Cofactors: Mg(2+), Mn(2+)
  Location: Cytoplasm
  Function: Cell wall formation.
  Evidence for the pathway: by sequence model
Member: Phospho-N-acetylmuramoyl-pentapeptide-transferase, gene mraY (Sama_0351), UniProt A1S2F6, EC 2.7.8.13
  UDP-N-acetyl-alpha-D-muramoyl-L-alanyl-gamma-D-glutamyl-meso-2,6-diaminopimeloyl-D-alanyl-D-alanine + di-trans,octa-cis-undecaprenyl phosphate = di-trans,octa-cis-undecaprenyl diphospho-N-acetyl-alpha-D-muramoyl-L-alanyl-D-glutamyl-meso-2,6-diaminopimeloyl-D-alanyl-D-alanine + UMP [RHEA:28386]
  Cofactors: Mg(2+)
  Location: Cell inner membrane; Multi-pass membrane protein
  Evidence for the pathway: by sequence model
Member: Biosynthetic peptidoglycan transglycosylase, gene mtgA (Sama_0740), UniProt A1S3J2, EC 2.4.99.28
  [GlcNAc-(1->4)-Mur2Ac(oyl-L-Ala-gamma-D-Glu-L-Lys-D-Ala-D-Ala)](n)-di-trans,octa-cis-undecaprenyl diphosphate + beta-D-GlcNAc-(1->4)-Mur2Ac(oyl-L-Ala-gamma-D-Glu-L-Lys-D-Ala-D-Ala)-di-trans,octa-cis-undecaprenyl diphosphate = [GlcNAc-(1->4)-Mur2Ac(oyl-L-Ala-gamma-D-Glu-L-Lys-D-Ala-D-Ala)](n+1)-di-trans,octa-cis-undecaprenyl diphosphate + di-trans,octa-cis-undecaprenyl diphosphate + H(+) [RHEA:23708]
  Location: Cell inner membrane; Single-pass membrane protein
  Function: Peptidoglycan polymerase that catalyzes glycan chain elongation from lipid-linked precursors.
  Evidence for the pathway: by sequence model
Member: UDP-N-acetylglucosamine 1-carboxyvinyltransferase, gene murA (Sama_3075), UniProt A1SA71, EC 2.5.1.7
  phosphoenolpyruvate + UDP-N-acetyl-alpha-D-glucosamine = UDP-N-acetyl-3-O-(1-carboxyvinyl)-alpha-D-glucosamine + phosphate [RHEA:18681]
  Location: Cytoplasm
  Evidence for the pathway: by sequence model
Member: UDP-N-acetylmuramate--L-alanine ligase, gene murC (Sama_0355), UniProt A1S2G0, EC 6.3.2.8
  UDP-N-acetyl-alpha-D-muramate + L-alanine + ATP = UDP-N-acetyl-alpha-D-muramoyl-L-alanine + ADP + phosphate + H(+) [RHEA:23372]
  Location: Cytoplasm
  Evidence for the pathway: by sequence model
Member: UDP-N-acetylglucosamine--N-acetylmuramyl-(pentapeptide) pyrophosphoryl-undecaprenol N-acetylglucosamine transferase, gene murG (Sama_0354), UniProt A1S2F9, EC 2.4.1.227
  di-trans,octa-cis-undecaprenyl diphospho-N-acetyl-alpha-D-muramoyl-L-alanyl-D-glutamyl-meso-2,6-diaminopimeloyl-D-alanyl-D-alanine + UDP-N-acetyl-alpha-D-glucosamine = di-trans,octa-cis-undecaprenyl diphospho-[N-acetyl-alpha-D-glucosaminyl-(1->4)]-N-acetyl-alpha-D-muramoyl-L-alanyl-D-glutamyl-meso-2,6-diaminopimeloyl-D-alanyl-D-alanine + UDP + H(+) [RHEA:31227]
  Location: Cell inner membrane; Peripheral membrane protein; Cytoplasmic side
  Function: Cell wall formation. Catalyzes the transfer of a GlcNAc subunit on undecaprenyl-pyrophosphoryl-MurNAc-pentapeptide (lipid intermediate I) to form undecaprenyl-pyrophosphoryl-MurNAc-(pentapeptide)GlcNAc (lipid intermediate II).
  Evidence for the pathway: by sequence model

Pathway: peptidoglycan biosynthesis (cell wall biogenesis) in Shewanella amazonensis (strain ATCC BAA-1098 / SB2B).
